Relations of Homo sapiens LINC02202 in Comparative Toxicogenomics Database, through Pathway Commons

LINC02202 is affected by S-(1,2-dichlorovinyl)-L-cysteine [PMID 35811015]; benzo[e]pyrene [PMID 30157460]; lipopolysaccharide [PMID 35811015]; methapyrilene [PMID 30157460].